Pathway figure: General biosynthetic pathway of pyrethrins depicting the cellular domains where the different reactions of the biosynthesis take place
Paper: Pyrethrins and Pyrethroids: A Comprehensive Review of Natural Occurring Compounds and Their Synthetic Derivatives. Camelia Hodoșan, et al. Plants (Basel). 2023 Dec;12(23). PMC10707950, F3

Caption: General biosynthetic pathway of pyrethrins depicting the cellular domains where the different reactions of the biosynthesis take place. DMAPP—dimethylallyl diphosphate; CDS—chrysanthemyl diphosphate synthase; CPP—chrysanthemyl diphosphate; CH-OL—chrysanthemol; TcADH2—C. cinerariaefolium alcohol dehydrogenase 2; TcALDH1—C. cinerariaefolium aldehyde dehydrogenase 1; CA—crysanthemic acid; PA—pyrethric acid; TcCHH—chrysanthemol 10-hydroxylase; TcCCMT—10-carboxychrysanthemic acid 10-methyltransferase; TcLOX—T. cinerariaefolium lipoxygenase; TcAOS—allene oxidase synthase; TcAOC—allene oxide cyclase; TcOPR—cis (1)-12-oxo-phytodienenic acid reductase; JA—jasmonic acid; JAM—jasmone; TcJMH—jasmone hydroxylase; JAML—jasmolone; TcPYS—Pyrethrolone synthase; PYL—pyrethrolone; CINL—cinerolone
